nonaprenyl pyrophosphate biosynthesis II

Organisms with evidence: Arabidopsis thaliana, Arabidopsis thaliana
Source: PlantCyc 17.0

Steps:
1. geranylgeranyl pyrophosphate + 5 3-methylbut-3-en-1-yl pyrophosphate => all-trans-nonaprenyl pyrophosphate + 5 pyrophosphate (EC 2.5.1.85; RXN-11486)
   enzyme: geranylgeranyl-diphosphate all-trans-nonaprenyl diphosphate synthase [Arabidopsis thaliana], encoded by SPS1 (AT1G78510); located in endoplasmic reticulum; evidence: PMID 12437513, 15653808, 15784989. Note: The Arabidopsis thaliana SPS1 gene was shown to encode a protein with polyprenyl diphosphate synthase activity [PMID 12437513, 15653808]. This was assessed both by phenotypical complementation of the Schizosaccharomyces pombe mutant strain Δdps1 and Δdls1 (note that the recombinant protein was a 45-aminoacid mitochondrial targeting signal from Ppt1, which is known to be located in the mitochondria) and the purification and assay of a recombinant form of the protein. In the latter experiment, it was shown that the enzyme can use FPP or GGPP as substrate and catalyzes the formation of a variety of polyprenyl diphosphate products ranging from C25 (geranylgeranyl pyrophosphate) to C45 (all-trans-nonaprenyl diphosphate) (SPP) but the majority is released as SPP especially when GGPP is used as the substrate. Further enzyme characterization demonstrated that GGPP is preferred as a substrate over FPP. Arabidopsis thaliana possesses two isozymes that catalyze the same reaction. SPS2 supplies the precursor of the plastoquinone side-chain, while SPS1 contributes to the biosynthesis of the ubiquinone side-chain.
   enzyme: geranylgeranyl-diphosphate all-trans-nonaprenyl diphosphate synthase [Arabidopsis thaliana], encoded by SPS2 (AT1G17050); located in chloroplast; evidence: PMID 15653808, 12437513, 15784989. Note: The Arabidopsis thaliana SPS2 gene was shown to encode a protein with polyprenyl diphosphate synthase activity. This was assessed by phenotypical complementation of the Schizosaccharomyces pombe mutant strains Δdps1 and Δdls1 (note that the recombinant protein was a 45-aminoacid mitochondrial targeting signal from Ppt1, which is known to be located in the mitochondria) and the purification and assay of a recombinant form of the protein. Arabidopsis thaliana possesses two isozymes that catalyze the same reaction. SPS2 supplies the precursor of the plastoquinone side-chain, while SPS1 contributes to the biosynthesis of the ubiquinone side-chain. Characterization of the enzyme in vitro shows that SPS2 can use FPP or GGPP as substrates and catalyzes the formation of a variety of polyprenyl diphosphate products ranging from C25 (geranylgeranyl pyrophosphate) to C45 (all-trans-nonaprenyl diphosphate) (SPP) but the majority is released as SPP, especially when GGPP is used as the substrate. GGPP is the preferred substrate over FPP for SPS2 and SPS1

Genes (2): SPS1, SPS2

Identifier: PWY-6520
Pathway class: All-trans Polyprenyl Diphosphate Biosynthesis
Linked pathways: (2E,6E)-farnesyl pyrophosphate -> trans, trans-farnesyl pyrophosphate biosynthesis
Expected taxonomic range: Viridiplantae
References: PMID 12437513, 15024605, 15784989

Summary:
Isoprenoids are among the most diverse and widely distributed natural compounds. They include both essential products (sterols, quinones, prenylated proteins, chlorophylls) and secondary metabolites (plant terpenoids and hormones) [PMID 15024605]. In this pathway all-trans-geranyl-geranyl diphosphate and multiple units of isopentenyl diphosphate (IPP) undergo a series of polymerizations to form a polyisoprenoid chain of nine units, known as all-trans-nonaprenyl diphosphate or solanesyl diphosphate. In most organisms, the enzyme that adds the isoprenyl units to form all-trans-nonaprenyl diphosphate prefers geranyl diphosphate, as described in nonaprenyl diphosphate biosynthesis I. However, the enzymes found in Arabidopsis thaliana were shown to prefer all-trans-geranyl-geranyl diphosphate [PMID 12437513]. Additional isoprenoid units are added to a maximal length that is determined by the specific synthase. Most organisms generate polyprenyl chains of predominantly one length. Once completed, the polyprenyl chain is incorporated into other molecules, such as quinones. However, the enzyme that attaches the polyprenyl chain to the quinone precursor molecule does not have a preference towards a particular length. Thus, the length of the polyprenyl chain in the mature quinone molecule is determined by the predominant polyprenyl diphosphate synthase enzyme of the organism. Quinones with nine isoprenyl units in the side chains are very common. They are the predominant form of plastoquinones, found in green plants and cyanobacteria, and are the major quinones in some large Gram-negative and Gram-positive genera, including the Pseudomonads and the Streptococci. Nine-isoprenyl quinones are also found in many animals, including the rat. Arabidopsis thaliana col possesses two alleles of solanesyl diphosphate synthases - SPS2 supplies the precursor of the plastoquinone side-chain, while SPS1 contributes to the biosynthesis of the ubiquinone side-chain [PMID 15784989]. A third view of the pathway (PWY-5805-ARA) shows FPP as the starting compound and explicitly depicts the intermediate compounds.
